ATXN7L3 (Homo sapiens): relations recorded in Comparative Toxicogenomics Database
Gene-to-gene relations here were derived automatically, often by joining two papers through a shared chemical. They need not mean that one gene acts on the other.

ATXN7L3 is affected by CGP 52608 [PMID 28238834]; FR900359 [PMID 37730182]; Resveratrol [PMID 23557933]; acrolein [PMID 32699268, 32845096]; aflatoxin B1 [PMID 27153756]; alpha-pinene [PMID 32699268]; cadmium atom [PMID 35301059]; caffeine [PMID 35688186]; coumarin [PMID 35688186]; leflunomide [PMID 28988120]; ozone [PMID 32699268, 32845096, 35430440]; valproic acid [PMID 29154799]; volatile organic compound [PMID 32699268].
ATXN7L3 is in a complex with RORA.